Caption: Gene sets with significantly different mRNA expression in skeletal muscle after 36 h fasting vs control study (horizontally) and in LBW vs NBW men (vertically). Metabolism KEGG pathways are coloured by subgroup: Energy (dark blue), Carbohydrate (light blue), Amino acid (purple), Glycan biosynthesis, Cofactors and vitamins and Terpenoids and polyketides (grey). Human diseases pathways are not included in the figure. *Pathway regulated in the same direction in response to fasting in LBW and NBW men. LBW, low birth weight; NBW, normal birth weight.
Paper: Fasting unmasks differential fat and muscle transcriptional regulation of metabolic gene sets in low versus normal birth weight men. Linn Gillberg, et al. EBioMedicine. 2019 Sep;47:341-351. PMC6796584, F4
Pathway figure: Gene sets with significantly different mRNA expression in skeletal muscle after 36 h fasting vs control study (horizontally) and in LBW vs NBW men (vertically)
